Organism: Rattus norvegicus
Source: iPTMnet
Note: the organism is that of the substrates

Substrates (phosphorylation sites) (1):
- Akt1 (AKT serine/threonine kinase 1): S473 (UniProt); PMID 10400692

Enzyme: IKKE
